How Lrp6-APEX2 may interact with the ESCRT machinery and TFG in multivesicular body formation during Wnt-induced endocytosis
Wnt-inducible Lrp6-APEX2 interacting proteins identify ESCRT machinery and Trk-fused gene as components of the Wnt signaling pathway. Gabriele Colozza, et al. Sci Rep. 2020;10:21555. PMC7726150, Figure 6

Model of how Lrp6-APEX2 may interact with the ESCRT machinery and TFG in multivesicular body formation during Wnt-induced endocytosis. The endocytosed Wnt receptor complex on the surface of multivesicular endosomes becomes clustered in clathrin-containing invaginations that give rise to the intraluminal vesicles (ILVs) of late endosomes. MVBs are the obligatory pathway through which plasma membrane proteins reach the lysosome. We found that most ESCRT GO components are brought into proximity of Lrp6-APEX2 5 min after treatment with Wnt3a conditioned medium. The top interactor with Lrp6-APEX2 after 20 min of Wnt3a was TFG, which we show here is required for Wnt signaling. TFG protein co-localizes with the ESCRT-0 protein Hrs/Hgs after Wnt stimulation. We did not detect interactions with intraluminal vesicle components such as CD63; a possible explanation is that the acidic medium or lysosomal proteases might interfere with APEX2 activity.

Possible Homo sapiens genes, matched automatically to the figure's text: TFG, APEX2, PEX2, LRP6
